Caption: Metabolic pathway of the major soy isoflavones daidzin and genistin. They are cleaved by intestinal glucosidases to the aglycones, daidzein (DZ) and genistein (GTN). DZ and GTN are further metabolized by intestinal microflora into several metabolites: dihydrogenistein (DGTN), dihydrodaidzein (DDZ), tetrahydrodaidzein (TDZ), o-desmethylangolensin (O-DMA), and equol (EQL).
Paper: Marked Individual Variation in Isoflavone Metabolism After a Soy Challenge Can Modulate the Skeletal Effect of Isoflavones in Premenopausal Women. Ho Seok Kwak, et al. J Korean Med Sci. 2009 Oct;24(5):867-873. PMC2752770, F1
Pathway figure: Metabolic pathway of the major soy isoflavones daidzin and genistin
